Antioxidants
Mus musculus, Comparative Toxicogenomics Database, MeSH D000975

Interactions in context:
- APOE gene mutant form results in decreased abundance of Antioxidants (PMID 25037058)
- Enalapril inhibits the reaction [APOE gene mutant form results in decreased abundance of Antioxidants] (PMID 25037058)
- paricalcitol inhibits the reaction [APOE gene mutant form results in decreased abundance of Antioxidants] (PMID 25037058)
- Antioxidants inhibits the reaction [Manganese results in increased expression of BNIP3 protein] (PMID 19442826)
- [Antioxidants results in decreased susceptibility to Diquat] which results in decreased expression of CASP3 mRNA (PMID 32536062)
- [Antioxidants results in decreased susceptibility to Diquat] which results in decreased expression of CASP8 mRNA (PMID 32536062)
- Antioxidants inhibits the reaction [Glucose results in increased expression of HMOX1 mRNA] (PMID 19489000)
- NFE2L2 gene mutant form results in decreased abundance of Antioxidants (PMID 27633142)

Effects on cell and tissue processes:
- Antioxidants inhibits the reaction [Diquat results in increased 2-oxoglutarate metabolic process], in Liver (PMID 32536062)
- Antioxidants inhibits the reaction [[Diquat results in increased 2-oxoglutarate metabolic process] which results in increased L-aspartate:2-oxoglutarate aminotransferase activity], in Liver (PMID 32536062)
- Antioxidants inhibits the reaction [Morphine results in increased apoptotic process], in Macrophages, Cell Line (PMID 15039469)
- Acetylcysteine inhibits the reaction [[mancozeb results in decreased cell redox homeostasis] which results in decreased abundance of Antioxidants], in Testis (PMID 30037311)
- [Aflatoxin B1 results in decreased cell redox homeostasis] which results in decreased abundance of Antioxidants, in Testis (PMID 30126036)
- [Arsenic Trioxide affects cell redox homeostasis] which results in decreased abundance of Antioxidants, in Liver (PMID 25815309)
- [Calcitriol results in increased cell redox homeostasis] which results in increased abundance of Antioxidants, in Testis (PMID 36321694)
- celastrol inhibits the reaction [[Plant Preparations results in decreased cell redox homeostasis] which results in decreased abundance of Antioxidants], in Liver (PMID 29643811)
- Curcumin inhibits the reaction [[deoxynivalenol results in decreased cell redox homeostasis] which results in decreased abundance of Antioxidants], in Jejunum (PMID 35817260)
- [deoxynivalenol results in decreased cell redox homeostasis] which results in decreased abundance of Antioxidants, in Jejunum (PMID 35817260)
- Ellagic Acid inhibits the reaction [[sodium arsenate results in decreased cell redox homeostasis] which results in decreased abundance of Antioxidants], in Testis (PMID 30503583)
- ferulic acid inhibits the reaction [[sodium arsenate results in decreased cell redox homeostasis] which results in decreased abundance of Antioxidants], in Testis (PMID 30503583)
- Glycine inhibits the reaction [[lead acetate results in decreased cell redox homeostasis] which results in decreased abundance of Antioxidants], in Testis (PMID 36088639)
- Glycine inhibits the reaction [[lead acetate results in decreased cell redox homeostasis] which results in decreased abundance of Antioxidants], in Spermatozoa (PMID 36088639)
- Grape Seed Proanthocyanidins inhibits the reaction [[Sodium Fluoride results in decreased cell redox homeostasis] which results in decreased abundance of Antioxidants], in Liver (PMID 29743442)
- [K-12 lipopolysaccharide results in decreased cell redox homeostasis] which results in decreased abundance of Antioxidants, in RAW 264.7 Cells (PMID 29175419)
- [lead acetate results in decreased cell redox homeostasis] which results in decreased abundance of Antioxidants, in Testis (PMID 36088639)
- [lead acetate results in decreased cell redox homeostasis] which results in decreased abundance of Antioxidants, in Spermatozoa (PMID 36088639)
- [linsidomine results in decreased cell redox homeostasis] which results in decreased abundance of Antioxidants, in RAW 264.7 Cells (PMID 29175419)
- [lipopolysaccharide, Escherichia coli O111 B4 results in decreased cell redox homeostasis] which results in decreased abundance of Antioxidants, in Adrenal Glands (PMID 27052214)
- [Lithium Carbonate results in decreased cell redox homeostasis] which results in decreased abundance of Antioxidants, in Kidney (PMID 34984798)
- [Lithocholic Acid results in decreased cell redox homeostasis] which results in decreased abundance of Antioxidants, in Liver (PMID 29794447)
- Lutein inhibits the reaction [[Arsenic Trioxide affects cell redox homeostasis] which results in decreased abundance of Antioxidants], in Liver (PMID 25815309)
- [mancozeb results in decreased cell redox homeostasis] which results in decreased abundance of Antioxidants, in Testis (PMID 30037311)
- [phenylhydrazine results in decreased cell redox homeostasis] which results in decreased abundance of Antioxidants, in Testis (PMID 35099105)
- [Plant Preparations results in decreased cell redox homeostasis] which results in decreased abundance of Antioxidants, in Liver (PMID 29643811)
- [potassium tetraperoxochromate results in decreased cell redox homeostasis] which results in decreased abundance of Antioxidants, in RAW 264.7 Cells (PMID 29175419)
- Resveratrol inhibits the reaction [[lipopolysaccharide, Escherichia coli O111 B4 results in decreased cell redox homeostasis] which results in decreased abundance of Antioxidants], in Adrenal Glands (PMID 27052214)
- royal jelly inhibits the reaction [[phenylhydrazine results in decreased cell redox homeostasis] which results in decreased abundance of Antioxidants], in Testis (PMID 35099105)
- [royal jelly results in increased cell redox homeostasis] which results in increased abundance of Antioxidants, in Testis (PMID 35099105)
- [sodium arsenate results in decreased cell redox homeostasis] which results in decreased abundance of Antioxidants, in Testis (PMID 30503583)
- [sodium arsenite results in decreased cell redox homeostasis] which results in decreased abundance of Antioxidants, in Liver (PMID 26473898)
- [sodium arsenite results in decreased cell redox homeostasis] which results in decreased abundance of Antioxidants, in Kidney (PMID 26473898)
- [sodium arsenite results in decreased cell redox homeostasis] which results in decreased abundance of Antioxidants, in Neocortex (PMID 27165637)
- [sodium arsenite results in decreased cell redox homeostasis] which results in decreased abundance of Antioxidants, in Hippocampus (PMID 27165637)
- [Sodium Fluoride results in decreased cell redox homeostasis] which results in decreased abundance of Antioxidants, in Epididymis (PMID 28918527)
- [Sodium Fluoride results in decreased cell redox homeostasis] which results in decreased abundance of Antioxidants, in Liver (PMID 29743442)
- Vardenafil Dihydrochloride inhibits the reaction [[Lithocholic Acid results in decreased cell redox homeostasis] which results in decreased abundance of Antioxidants], in Liver (PMID 29794447)
- [Zinc Oxide analog results in decreased cell redox homeostasis] which results in decreased abundance of Antioxidants, in Lung (PMID 35247504)
- Antioxidants inhibits the reaction [Diquat results in increased hydrogen peroxide biosynthetic process], in Liver (PMID 32536062)
- Antioxidants inhibits the reaction [Diquat results in increased lipid oxidation], in Liver (PMID 32536062)
- Antioxidants inhibits the reaction [[Diquat results in increased lipid oxidation] which results in increased abundance of Malondialdehyde], in Liver (PMID 32536062)
- [Enalapril results in increased positive regulation of response to oxidative stress] which results in increased abundance of Antioxidants, in Heart (PMID 25037058)
- [paricalcitol results in increased positive regulation of response to oxidative stress] which results in increased abundance of Antioxidants, in Heart (PMID 25037058)
- [Quercetin results in decreased response to muscle activity] which results in increased abundance of Antioxidants, in Muscle, Skeletal (PMID 27583449)
- Antioxidants inhibits the reaction [Morphine results in increased response to oxidative stress], in Macrophages, Cell Line (PMID 15039469)
- Antioxidants inhibits the reaction [Morphine results in increased response to oxidative stress], in Liver (PMID 15379780)
